Organism: Escherichia coli O9:H4 (strain HS)

Sub-pathway: glycerone phosphate from L-rhamnose
Step 1 of 3: L-rhamnose isomerase, gene rhaA (EcHS_A4132), UniProt A8A706, EC 5.3.1.14
  L-rhamnopyranose = L-rhamnulose [RHEA:23160]
  Cofactors: Mn(2+)
  Location: Cytoplasm
  Function: Catalyzes the interconversion of L-rhamnose and L-rhamnulose.
  Evidence for the pathway: by sequence model
Step 2 of 3: Rhamnulokinase, gene rhaB (EcHS_A4133), UniProt A8A707, EC 2.7.1.5
  L-rhamnulose + ATP = L-rhamnulose 1-phosphate + ADP + H(+) [RHEA:20117]
  Cofactors: Mg(2+)
  Evidence for the pathway: by sequence model
Step 3 of 3: Rhamnulose-1-phosphate aldolase, gene rhaD (EcHS_A4130), UniProt A8A705, EC 4.1.2.19
  L-rhamnulose 1-phosphate = (S)-lactaldehyde + dihydroxyacetone phosphate [RHEA:19689]
  Cofactors: Zn(2+)
  Location: Cytoplasm
  Function: Catalyzes the reversible cleavage of L-rhamnulose-1-phosphate to dihydroxyacetone phosphate (DHAP) and L-lactaldehyde.
  Evidence for the pathway: by sequence model

Pathway: L-rhamnose degradation (carbohydrate degradation) in Escherichia coli O9:H4 (strain HS).
